MNXR207278: reaction in the MetaNetX namespace

Reaction: hydrogencarbonate [side 1] + S-Glutathionyl-Ethacrynic-Acid [side 1] + prostaglandin D1 [side 2] = hydrogencarbonate [side 2] + S-Glutathionyl-Ethacrynic-Acid [side 2] + prostaglandin D1 [side 1]
Mass and charge balanced. Transport between compartments.
Compounds:
- hydrogencarbonate (MNXM1094693; chebi:17544), CHO3, charge -1, SMILES [H]OC(=O)[O-]
- S-Glutathionyl-Ethacrynic-Acid (MNXM1372797; vmhM:HC02201), C23H25Cl2N3O9S, charge -1, SMILES C=C(CC)C(=O)C1=C(Cl)C(Cl)=C(OCC(=O)SC[C@H](N=C([O-])CCC(N)C([O])=O)C(O)=NCC(=O)O)C=C1
- prostaglandin D1 (MNXM740252; chebi:79010), C20H33O5, charge -1, SMILES CCCCC[C@H](O)/C=C/[C@H]1C(=O)C[C@H](O)[C@@H]1CCCCCCC(=O)[O-]

The same reaction in each source database:
- VMH r2277: Bicarbonate [cytosol] + S-Glutathionyl-Ethacrynic-Acid [cytosol] + prostaglandin-d1 [extracellular] => Bicarbonate [extracellular] + S-Glutathionyl-Ethacrynic-Acid [extracellular] + prostaglandin-d1 [cytosol]
